Compound: Astragaloside IV
KEGG compound C17799

Properties:
Formula: C41H68O14
Exact mass: 784.4609
Mol weight: 784.97

Classification:
Phytochemical compounds > Terpenoids > Triterpenoids (C30) > Protostanes

Cross-references:
CAS: 84687-43-4
PubChem: 163311822
KNApSAcK: C00035248
